Protein: Sirt3 (sirtuin 3)
Species: Mus musculus
Database: PhosphoSitePlus regulatory sites
Protein type: DEACETYLASE; Deacetylase; EC 3.5.1.-; Mitochondrial
UniProt: Q8R104

Modified sites with a known effect (1):
- K57 acetylation: GGGSSEKkFSLQDVA | function: protein degradation; acetylation; enzymatic activity, inhibited | note: Increased acetylation of LCAD. Impaired fatty acid oxidation | PMID 28808064
